Pathway: hydrogen sulfide biosynthesis
Organism: Vibrio vulnificus (strain YJ016)

Class: Sulfur metabolism

Sub-pathway: sulfite from sulfate
Step 1 of 3: Sulfate adenylyltransferase subunit 2, gene cysD (VV0411), UniProt Q7MPF3, EC 2.7.7.4
  sulfate + ATP + H(+) = adenosine 5'-phosphosulfate + diphosphate [RHEA:18133]
  Function: With CysN forms the ATP sulfurylase (ATPS) that catalyzes the adenylation of sulfate producing adenosine 5'-phosphosulfate (APS) and diphosphate, the first enzymatic step in sulfur assimilation pathway. APS synthesis involves the formation of a high-energy phosphoric-sulfuric acid anhydride bond driven by GTP hydrolysis by CysN coupled to ATP hydrolysis by CysD.
  Evidence for the pathway: by sequence model
Step 1 of 3: Sulfate adenylyltransferase subunit 1, gene cysN (VV0412), UniProt Q7MPF2, EC 2.7.7.4
  sulfate + ATP + H(+) = adenosine 5'-phosphosulfate + diphosphate [RHEA:18133]
  Function: With CysD forms the ATP sulfurylase (ATPS) that catalyzes the adenylation of sulfate producing adenosine 5'-phosphosulfate (APS) and diphosphate, the first enzymatic step in sulfur assimilation pathway. APS synthesis involves the formation of a high-energy phosphoric-sulfuric acid anhydride bond driven by GTP hydrolysis by CysN coupled to ATP hydrolysis by CysD.
  Evidence for the pathway: by sequence model
Step 2 of 3: Adenylyl-sulfate kinase, gene cysC (VV0414), UniProt Q7MPF0, EC 2.7.1.25
  adenosine 5'-phosphosulfate + ATP = 3'-phosphoadenylyl sulfate + ADP + H(+) [RHEA:24152]
  Function: Catalyzes the synthesis of activated sulfate.
  Evidence for the pathway: by sequence model
Step 3 of 3: Phosphoadenosine 5'-phosphosulfate reductase, gene cysH (VV2965), UniProt Q7MHA7, EC 1.8.4.8
  [thioredoxin]-disulfide + sulfite + adenosine 3',5'-bisphosphate + 2 H(+) = [thioredoxin]-dithiol + 3'-phosphoadenylyl sulfate [RHEA:11724]
  Location: Cytoplasm
  Evidence for the pathway: by sequence model

Sub-pathway: hydrogen sulfide from sulfite (NADPH route)
Step 1 of 1: Sulfite reductase [NADPH] hemoprotein beta-component, gene cysI (VV2966), UniProt Q7MHA6, EC 1.8.1.2
  hydrogen sulfide + 3 NADP(+) + 3 H2O = sulfite + 3 NADPH + 4 H(+) [RHEA:13801]
  Cofactors: siroheme, [4Fe-4S] cluster
  Evidence for the pathway: by sequence model
Step 1 of 1: Sulfite reductase [NADPH] flavoprotein alpha-component, gene cysJ (VV2967), UniProt Q7MHA5, EC 1.8.1.2
  hydrogen sulfide + 3 NADP(+) + 3 H2O = sulfite + 3 NADPH + 4 H(+) [RHEA:13801]
  Cofactors: FAD, FMN
  Function: Component of the sulfite reductase complex that catalyzes the 6-electron reduction of sulfite to sulfide. This is one of several activities required for the biosynthesis of L-cysteine from sulfate. The flavoprotein component catalyzes the electron flow from NADPH -> FAD -> FMN to the hemoprotein component.
  Evidence for the pathway: by sequence model
